Pathway figure: The activation of HSF1 and its binding to DNA is regulated by a multi-step pathway that involves nuclear accumulation, intramolecular and intermolecular protein interactions, and post-translational modifications
Paper: The heat shock response in neurons and astroglia and its role in neurodegenerative diseases. Rebecca San Gil, et al. Mol Neurodegener. 2017;12:65. PMC5604514, F2

Caption: The activation of HSF1 and its binding to DNA is regulated by a multi-step pathway that involves nuclear accumulation, intramolecular and intermolecular protein interactions, and post-translational modifications. (1) In the absence of stress, HSF1 is maintained in a monomeric state through the regulatory actions of several post-translational modifications, intramolecular contacts, and interactions with Hsps in inhibitory complexes. Cellular stress results in the accumulation of misfolded and damaged proteins, which compete with HSF1 for binding to Hsps. (2) HSF1 monomers are released and undergo a conformational change conducive to trimerization. (3) Concurrent nuclear accumulation, HSE-binding and hyperphosphorylation of trimeric HSF1 occur. (4) This process releases RNA PolII from a paused to an active state to initiate the transcription of stress-induced genes. (5) SUMOylation at K298 and binding of Hsp40/Hsp70 represses the transcriptional activity of HSF1 trimers. (6) Acetylation at K80 disrupts HSF1 binding to DNA and HSF1 trimers dissociate and re-join the monomeric pool in the cytosol. Stress-inducible Hsps participate in a negative-feedback loop to inhibit further HSF1 activation
